Automatic matches of the figure's words to Homo sapiens gene names (unchecked): LTBR, CD40, RELB, RELA

Caption: NF-κB signaling pathway in ATL. Compared to normal T cell, HTLV-1-infected cell shows intense activity of NF-κB pathway through the Tax interactome. In contrast, leukemic cell sustains strong NF-κB activity without Tax by acquisition of miR-31-dependent NIK expression. Activation of the non-canonical pathway ultimately joins canonical pathway, resulting in transactivation of numerous target genes important for cell survival, cytokine production, and invasiveness.
Paper: Molecular Hallmarks of Adult T Cell Leukemia. Makoto Yamagishi, et al. Front Microbiol. 2012;3:334. PMC3444139, Figure 3
Pathway figure: NFKB signaling pathway in ATL
